# HTCS_Pga regulon

Organism: Bacteroides thetaiotaomicron VPI-5482
Source: RegPrecise 3
Regulator type: Transcription factor
Regulation mode: activator
Size: 6 genes in 1 operons
Method: comparative genomics reconstruction; positions are relative to the first gene's start codon

Regulated operons:
- ganC-susC_Pga-susD_Pga-BT4669-ganB-bgaA. Site: TTCGTCCTATTTTT-(7)-TATGTCCAATCTGT at -99 (score 11.9). Genes: ganC (BT4672): Predicted endo-1,4-beta-galactosidase (EC 3.2.1.89); susC_Pga (BT4671): TonB-dependent outer membrane transporter of pectic galactan oligomers; susD_Pga (BT4670): Outer membrane polysaccharide binding protein for pectic galactan oligomers; BT4669: Conserved hypothetical protein, secreted, putatively involved in pectic galactan utilization; ganB (BT4668): Pectic galactan endo-1,4-beta-galactosidase (EC 3.2.1.89); bgaA (BT4667): Putative beta-galactosidase.

Biological process: Pectic galactan utilization
Effector: Pectic galactan
Regulator family: [Other]
Regulator locus tag: BT4673
Regulog: HTCS_Pga - Bacteroidaceae
